Neutrophil extracellular traps: New players in cancer research
Neutrophil extracellular traps: New players in cancer research. Junjie Zhao, et al. Front Immunol. 2022;13:937565. PMC9437524, F1

The potential role of NETs in tumor progression and metastasis. As scaffolds, NETs capture cancer cells and provide a microenvironment in which protumor genic proteins can be delivered to cancer cells. As part of NETs, HMGB1 is released, activating TLR9-dependent pathways in cancer cells. The NE released by NETs triggers the TLR-4 receptor on cancer cells, resulting in the upregulation of PGC-1, increased mitochondrial biogenesis, and accelerated growth. The transmembrane protein CCDC25 on cancer cells senses extracellular DNA and activates the ILK-parvin pathway to enhance cell motility. In turn, certain factors secreted by many primary tumors have been shown to promote NET formation, such as cytokines (HIF-1, IL-8, IL-6), exosomes and proteases (CTSCs).

Possible Homo sapiens genes, matched automatically to the figure's text: HMGB1, CCDC25, TLR9, MMP9, CTSC
